Reaction: glutaryl-CoA (MNXM1104451) + Electron-transferring flavoprotein (MNXM2228) = Reduced electron-transferring flavoprotein (MNXM162270) + (2E)-glutaconyl-CoA (MNXM725881)
Not balanced or not checked.
Compounds:
- glutaryl-CoA (MNXM1104451; chebi:57378), C26H37N7O19P3S, charge -5, SMILES CC(C)(COP(=O)([O-])OP(=O)([O-])OC[C@H]1O[C@@H](N2C=NC3=C2N=CN=C3N)[C@H](O)[C@@H]1OP(=O)([O-])[O-])[C@@H](O)C(=O)NCCC(=O)NCCSC(=O)CCCC(=O)[O-]
- Electron-transferring flavoprotein (MNXM2228; keggC:C04253)
- Reduced electron-transferring flavoprotein (MNXM162270; keggC:C04570)
- (2E)-glutaconyl-CoA (MNXM725881; chebi:57353), C26H35N7O19P3S, charge -5, SMILES CC(C)(COP(=O)([O-])OP(=O)([O-])OC[C@H]1O[C@@H](N2C=NC3=C2N=CN=C3N)[C@H](O)[C@@H]1OP(=O)([O-])[O-])[C@@H](O)C(=O)NCCC(=O)NCCSC(=O)/C=C/CC(=O)[O-]

The same reaction in each source database:
- KEGG: Glutaryl-CoA + Electron-transferring flavoprotein <=> Glutaconyl-1-CoA + Reduced electron-transferring flavoprotein
- ModelSEED: Glutaryl-CoA + Electron-transferring flavoprotein = Glutaconyl-1-CoA + Reduced electron-transferring flavoprotein

Names: glutaryl-CoA:electron-transfer flavoprotein 2,3-oxidoreductase; glutaryl-CoA dehydrogenase (ETF)
EC numbers: 1.3.8.6 (glutaryl-CoA dehydrogenase (ETF))
Source identifiers: KEGG R10074, ModelSEED rxn39990
MetaNetX MNXR113456
